GLA
Type: protein
Organism: Homo sapiens
Identifier: P06280
Protein name: Alpha-galactosidase A

Curated causal relations that act on it:
1. TFE3 (Transcription factor E3) increases the expression of GLA by transcriptional regulation (indirect).
  Evidence (PMID 24448649): Overexpression of TFE3 in ARPE-19 cells increased the mRNA abundance of 16 of the 17 genes tested, including those encoding several subunits of the v-ATPase (ATP6V0B1, ATP6V0D1, ATP6V0D2, and ATP6V1C1), lysosomal transmembrane proteins (CD63, CLCN7, CLCN3, LAMP1, and MCOLN1), and lysosomal hydrolases (GAA, GBA, GLA, CTSA, CTSD, CTSF, CTSS, and HEXA) (Fig. 5A). Western blotting confirmed the increase in several lysosomal proteins including LAMP1, RagC (encoded by RRAGC), cathepsin D (encoded by CTSD), and ATP6V1C1 in TFE3-overexpressing cells (fig. S5A).
2. TFEB (Transcription factor EB) increases the expression of GLA by transcriptional regulation (indirect).
  Evidence (PMID 19556463; Figure 1): Under aberrant lysosomal storage conditions, TFEB translocated from the cytoplasm to the nucleus, resulting in the activation of its target genes. Expression analysis of lysosomal genes after TFEB overexpression and silencing. Blue bars show the fold change of the mRNA levels of lysosomal genes in TFEB- versus pcDNA3-transfected cells.
3. migalastat (chemical) down-regulates the activity of GLA by chemical inhibition.
  Evidence (PMID 10866822; Homo sapiens, lymphoblastic leukemia cell): 1-Deoxygalactonojirimycin was the most potent inhibitor of a-Gal A with an IC50 value of 0.04mm.